ZNF599 (Homo sapiens): relations recorded in Comparative Toxicogenomics Database
Pathway Commons computed the links between genes from records about chemicals. Many just mean that two genes share a chemical or a treatment in the cited papers.

ZNF599 has its expression controlled by NOG [PMID 27188386].
ZNF599 is affected by N(alpha)-methyl-L-tryptophan [PMID 31054353]; benzo[a]pyrene [PMID 27901495]; cannabidiol [PMID 33244087]; dorsomorphin [PMID 27188386]; leflunomide [PMID 28988120]; methylarsonous acid [PMID 23487506]; methylmercury chloride [PMID 28001369]; nickel atom [PMID 24768652, 25583101]; p-chloromercuribenzoic acid [PMID 26272509, 27188386]; trichostatin A [PMID 27188386]; valproic acid [PMID 23179753, 28001369, 29154799]; vorinostat [PMID 27188386].